hsa-miR-198
Organism: Homo sapiens
Identifier: MIMAT0000228

Regulation collected from pathway and interaction resources:
- CEBPB (CCAAT/enhancer-binding protein beta) induces transcription of hsa-miR-198 [TransmiR; PMID 24080728]
- POU2F2 (POU domain, class 2, transcription factor 2) represses transcription of hsa-miR-198 [TransmiR; PMID 23989979]
- TP53 (Cellular tumor antigen p53) induces transcription of hsa-miR-198 [TransmiR; PMID 24256616]